Organism: Saccharomyces cerevisiae S288C
Source: YHTP2008, clusters from affinity purification and mass spectrometry

Subunits:
- IFH1
- RRP7
- UTP22

Related known complex: CURI complex; UTP C complex

Complex: High-throughput cluster 136